lyngbyastatin 1, lyngbyastatin 3 biosynthetic gene cluster from Okeania sp. VPG18-21  (MIBiG BGC0002914)

Organism: Okeania sp. VPG18-21  (NCBI taxon 3019847)
Biosynthetic class: NRPS, Type I (thioesterases lbnF; release by hydrolysis [doi:10.1021/acs.jnatprod.2c00782])
Locus: OP039561.1, positions 1-52217. Evidence linking the locus to the compound: Correlation of genomic and metabolomic data [doi:10.1021/acs.jnatprod.2c00782]; Enzymatic assays [doi:10.1021/acs.jnatprod.2c00782]; Homology-based prediction [doi:10.1021/acs.jnatprod.2c00782]
Annotation: completeness complete, quality questionable, entry pending.

Compounds
- lyngbyastatin 1: C51H82N8O12, 998.6100 Da; class Depsipeptide; SMILES CC[C@@H]1[C@@H](C(=O)O[C@H](C(=O)NCC(=O)N([C@H](C(=O)NCC(=O)N([C@H](C(=O)N([C@H](C(=O)NC(C(=O)C(C(=O)N([C@H](C(=O)N1)C)C)(C)C)C)CC2=CC=C(C=C2)OC)C)C(C)C)C)CC(C)C)C)[C@@H](C)CC)C; bioactivity: anticancer at 0.2 µg/mL; structure evidence: NMR [doi:10.1021/acs.jnatprod.2c00782]; MS/MS [doi:10.1021/acs.jnatprod.2c00782]; database ids cyanometdb:CyanoMetDB_0482, pubchem:10373774
- lyngbyastatin 3: C52H84N8O12, 1012.6200 Da; class Depsipeptide; SMILES CCC[C@@H]1[C@@H](C(=O)O[C@H](C(=O)NCC(=O)N([C@H](C(=O)NCC(=O)N([C@H](C(=O)N([C@H](C(=O)NC(C(=O)C(C(=O)N([C@H](C(=O)N1)C)C)(C)C)C)CC2=CC=C(C=C2)OC)C)C(C)C)C)CC(C)C)C)[C@@H](C)CC)C; structure evidence: NMR [doi:10.1021/acs.jnatprod.2c00782]; MS/MS [doi:10.1021/acs.jnatprod.2c00782]; database ids pubchem:44246697, cyanometdb:CyanoMetDB_0462

Genes, in cluster order
- lbnA (WBQ34528.1; 3985 aa, + strand): hybrid non-ribosomal peptide synthase/polyketide synthase. predicted role: biosynthetic; domain order PKS_KS(Trans-AT-KS) - PKS_AT - PP-binding - cMT - Aminotran_3 - Condensation_LCL - CAL_domain - PKS_KR - PCP
- lbnB (WBQ34529.1; 1562 aa, + strand): non-ribosomal peptide synthase. predicted role: biosynthetic; domain order Condensation_LCL - AMP-binding - nMT - PCP
- lbnC (WBQ34530.1; 3040 aa, + strand): non-ribosomal peptide synthase. predicted role: biosynthetic; domain order Condensation_LCL - AMP-binding - nMT - PCP - Condensation_LCL - AMP-binding - nMT - PCP
- lbnD (WBQ34531.1; 4477 aa, + strand): non-ribosomal peptide synthase. predicted role: biosynthetic; domain order Condensation_LCL - AMP-binding - nMT - PCP - Condensation_LCL - AMP-binding - nMT - nMT - PCP - Condensation_LCL - AMP-binding - PCP
- lbnE (WBQ34532.1; 1401 aa, + strand): polyketide synthase. predicted role: biosynthetic; domain order PKS_KS(Hybrid-KS) - PKS_AT - cMT - PCP
- lbnF (WBQ34533.1; 1828 aa, + strand): non-ribosomal peptide synthase. predicted role: biosynthetic; domain order Condensation_LCL - AMP-binding - nMT - PCP - Thioesterase

Enzyme order: lbnA/lbnB/lbnC/lbnD/lbnE/lbnF => Lyngbyastatin 1; Lyngbyastatin 3 (CCC[C@@H]1[C@@H](C(=O)O[C@H](C(=O)NCC(=O)N([C@H](C(=O)NCC(=O)N([C@H](C(=O)N([C@H](C(=O)NC(C(=O)C(C(=O)N([C@H](C(=O)N1)C)C)(C)C)C)CC2=CC=C(C=C2)OC)C)C(C)C)C)CC(C)C)C)[C@@H](C)CC)C) [doi:10.1021/acs.jnatprod.2c00782]

Operon: lbnA, lbnE, lbnF, lbnC, lbnD, lbnB

References: doi:10.1021/acs.jnatprod.2c00782, doi:10.1021/np9801211